Curated chemical-gene interactions, Comparative Toxicogenomics Database
Organism: Homo sapiens

The compound results in decreased activity of protein:
- KCNH2 (PMID 28551711)

Compound: fananserin (MeSH C070475)
